Text mining of the figure suggests these Homo sapiens genes: ITK, PLCG1, GAB2, LAT

Caption: (A) Schematic representation of GADS-related signaling in T cells. TCR ligation induces side-specific phosphorylation of the intracellular chains of the TCR/CD3 complex. These initial events trigger phosphorylation of LAT and SLP-76. SLP-76 is subsequently recruited to LAT via GADS. This trimolecular complex (LAT/GADS/SLP-76) then recruits other modular proteins (VAV, NCK, ADAP, ITK, GAB2, PLCγ). The formation of this complex is required for the activation of the RAS-MAPK pathway and for the cytoskeleton reorganization. (B) Schematic representation of full-length GADS. GADS is composed of SH3-SH2 domains at the N-terminus and a C-terminal SH3 domain. These are separated by a long unstructured region composed of 126 amino acid residues. The SH2 domain of GADS binds phosphorylated LAT; the C-terminal SH3 domain binds the adaptor molecule SLP-76; the binding partner and the functional role of the N-terminal SH3 domain are still unknown.
Paper: Structural Features of the Full-Length Adaptor Protein GADS in Solution Determined Using Small-Angle X-Ray Scattering. Oscar Moran, et al. Biophys J. 2008 Mar 1;94(5):1766-1772. PMC2242750, F1
Pathway figure: Schematic representation of GADS-related signaling in T cells
